Pathway: L-tryptophan biosynthesis
Organism: Shewanella frigidimarina (strain NCIMB 400)

Class: Amino-acid biosynthesis

Sub-pathway: L-tryptophan from chorismate
Step 2 of 5: Anthranilate phosphoribosyltransferase, gene trpD (Sfri_1427), UniProt Q084N6, EC 2.4.2.18
  N-(5-phospho-beta-D-ribosyl)anthranilate + diphosphate = 5-phospho-alpha-D-ribose 1-diphosphate + anthranilate [RHEA:11768]
  Cofactors: Mg(2+)
  Evidence for the pathway: by sequence model
Step 5 of 5: Tryptophan synthase beta chain, gene trpB (Sfri_1425), UniProt Q084N8, EC 4.2.1.20
  (1S,2R)-1-C-(indol-3-yl)glycerol 3-phosphate + L-serine = D-glyceraldehyde 3-phosphate + L-tryptophan + H2O [RHEA:10532]
  Cofactors: pyridoxal 5'-phosphate
  Function: The beta subunit is responsible for the synthesis of L-tryptophan from indole and L-serine.
  Evidence for the pathway: by sequence model
